Organism: Arabidopsis thaliana (Mouse-ear cress)

Member: Bifunctional TENA-E protein, gene TENA_E (At3g16990), UniProt Q9ASY9, EC 3.5.1.-, 3.5.99.2
  4-amino-5-aminomethyl-2-methylpyrimidine + H2O = 4-amino-5-hydroxymethyl-2-methylpyrimidine + NH4(+) [RHEA:31799] PMID:25014715
  N-formyl-4-amino-5-aminomethyl-2-methylpyrimidine + H2O = 4-amino-5-aminomethyl-2-methylpyrimidine + formate [RHEA:46212] PMID:25014715
  Evidence for the pathway: curator inference
Member: Phosphomethylpyrimidine synthase, chloroplastic, gene THIC (At2g29630), UniProt O82392, EC 4.1.99.17
  5-amino-1-(5-phospho-beta-D-ribosyl)imidazole + S-adenosyl-L-methionine = 4-amino-2-methyl-5-(phosphooxymethyl)pyrimidine + CO + 5'-deoxyadenosine + formate + L-methionine + 3 H(+) [RHEA:24840]
  Cofactors: [4Fe-4S] cluster
  Location: Plastid, chloroplast stroma
  Function: Catalyzes the synthesis of the hydroxymethylpyrimidine phosphate (HMP-P) moiety of thiamine from aminoimidazole ribotide (AIR) in a radical S-adenosyl-L-methionine (SAM)-dependent reaction.

Sub-pathway: 4-amino-2-methyl-5-diphosphomethylpyrimidine from 5-amino-1-(5-phospho-D-ribosyl)imidazole
Step 2 of 3: Thiamine biosynthetic bifunctional enzyme TH1, chloroplastic, gene TH1 (At1g22940), UniProt Q5M731, EC 2.5.1.3, 2.7.1.49
  2-[(2R,5Z)-2-carboxy-4-methylthiazol-5(2H)-ylidene]ethyl phosphate + 4-amino-2-methyl-5-(diphosphooxymethyl)pyrimidine + 2 H(+) = thiamine phosphate + CO2 + diphosphate [RHEA:47844] PMID:16666289
  2-(2-carboxy-4-methylthiazol-5-yl)ethyl phosphate + 4-amino-2-methyl-5-(diphosphooxymethyl)pyrimidine + 2 H(+) = thiamine phosphate + CO2 + diphosphate [RHEA:47848] PMID:16666289
  4-methyl-5-(2-phosphooxyethyl)-thiazole + 4-amino-2-methyl-5-(diphosphooxymethyl)pyrimidine + H(+) = thiamine phosphate + diphosphate [RHEA:22328] PMID:16666289
  4-amino-5-hydroxymethyl-2-methylpyrimidine + ATP = 4-amino-2-methyl-5-(phosphooxymethyl)pyrimidine + ADP + H(+) [RHEA:23096]
  Cofactors: Mg(2+)
  Location: Plastid, chloroplast

Sub-pathway: 4-methyl-5-(2-phosphoethyl)-thiazole from 5-(2-hydroxyethyl)-4-methylthiazole
Step 1 of 1: Hydroxyethylthiazole kinase, gene THIM (At3g24030), UniProt Q9LIQ4, EC 2.7.1.50
  5-(2-hydroxyethyl)-4-methylthiazole + ATP = 4-methyl-5-(2-phosphooxyethyl)-thiazole + ADP + H(+) [RHEA:24212] PMID:23816351
  Cofactors: Mg(2+)

Sub-pathway: thiamine diphosphate from thiamine
Step 1 of 1: Thiamine pyrophosphokinase 1, gene TPK1 (At1g02880), UniProt B9DGU7, EC 2.7.6.2
  thiamine + ATP => thiamine diphosphate + AMP + H(+) [RHEA:11576] PMID:17611796
  Location: Cytoplasm, cytosol
  Function: Catalyzes the phosphorylation of thiamine to thiamine pyrophosphate (TPP) (PubMed:17611796). TPP is an active cofactor for enzymes involved in glycolysis and energy production (PubMed:17611796). Plant leaves require high levels of TPP for photosynthesis and carbohydrate metabolism (PubMed:17611796).
  Evidence for the pathway: experimental (PMID:17611796)
Step 1 of 1: Thiamine pyrophosphokinase 2, gene TPK2 (At2g44750), UniProt F4IV16, EC 2.7.6.2
  thiamine + ATP => thiamine diphosphate + AMP + H(+) [RHEA:11576] PMID:17611796
  Location: Cytoplasm, cytosol
  Function: Catalyzes the phosphorylation of thiamine to thiamine pyrophosphate (TPP) (PubMed:17611796). TPP is an active cofactor for enzymes involved in glycolysis and energy production (PubMed:17611796). Plant leaves require high levels of TPP for photosynthesis and carbohydrate metabolism (PubMed:17611796).
  Evidence for the pathway: experimental (PMID:17611796)

Sub-pathway: thiamine phosphate from 4-amino-2-methyl-5-diphosphomethylpyrimidine and 4-methyl-5-(2-phosphoethyl)-thiazole
Step 1 of 1: Thiamine biosynthetic bifunctional enzyme TH1, chloroplastic, gene TH1 (At1g22940), UniProt Q5M731, EC 2.5.1.3, 2.7.1.49
  2-[(2R,5Z)-2-carboxy-4-methylthiazol-5(2H)-ylidene]ethyl phosphate + 4-amino-2-methyl-5-(diphosphooxymethyl)pyrimidine + 2 H(+) = thiamine phosphate + CO2 + diphosphate [RHEA:47844] PMID:16666289
  2-(2-carboxy-4-methylthiazol-5-yl)ethyl phosphate + 4-amino-2-methyl-5-(diphosphooxymethyl)pyrimidine + 2 H(+) = thiamine phosphate + CO2 + diphosphate [RHEA:47848] PMID:16666289
  4-methyl-5-(2-phosphooxyethyl)-thiazole + 4-amino-2-methyl-5-(diphosphooxymethyl)pyrimidine + H(+) = thiamine phosphate + diphosphate [RHEA:22328] PMID:16666289
  4-amino-5-hydroxymethyl-2-methylpyrimidine + ATP = 4-amino-2-methyl-5-(phosphooxymethyl)pyrimidine + ADP + H(+) [RHEA:23096]
  Cofactors: Mg(2+)
  Location: Plastid, chloroplast

Pathway: thiamine diphosphate biosynthesis (cofactor biosynthesis) in Arabidopsis thaliana (Mouse-ear cress).
